Reaction: H2O + CXCL8 <-> Peptide + RVVEKFLKRAENS (SABIO-RK)

Streptococcus pyogenes: C5a peptidase (EC 3.4.21.110), cepA (B3VBP2), CXCL8 (P10145). Source: Structure- activity studies of Streptococcus pyogenes enzyme SpyCEP reveal high affinity for CXCL8 in the SpyCEP C-terminal (PMID 37923786).
  - CXCL8 + H2O => Peptide + RVVEKFLKRAENS
Streptococcus pyogenes: C5a peptidase (EC 3.4.21.110), CXCL8 (P10145), cepA (B3VBP2). Source: Structure- activity studies of Streptococcus pyogenes enzyme SpyCEP reveal high affinity for CXCL8 in the SpyCEP C-terminal (PMID 37923786).
  - H2O + CXCL8 => Peptide + RVVEKFLKRAENS